Pathway figure: Fucose is on the TRAIL of colon cancer
Paper: Fucose is on the TRAIL of colon cancer. Robert S. Haltiwanger. Gastroenterology. ;137(1):36-39. PMC3004747, F1
Possible Homo sapiens genes, matched automatically to the figure's text: EGF, LRP1, POFUT2, FUT8, POFUT1
Possible Mus musculus genes, matched automatically to the figure's text: Egf, Lrp1, Pofut2, Fut8, Pofut1

Caption: GDP-fucose can be synthesized in the cytoplasm from GDP-mannose (de novo pathway) or from free fucose (salvage pathway). Once synthesized, GDP-fucose is transported into the lumen of the ER/Golgi (drawn as a single compartment for simplicity) through one or more transporters (the ER transporter has not been identified). Fucose is transferred from GDP-fucose to acceptor substrates in the lumen of the ER (Pofut1, Pofut2) or Golgi (all other fucosyltransferases). Pofut1 fucosylates serine/threonines in Epidermal Growth Factor-like (EGF) repeats, and Pofut2 fucosylates serine/threonines in Thrombospondin type 1 repeats (TSRs). Fucosylation leads to formation of cell-surface or secreted glycoproteins, some of which are shown on the surface of the cell or secreted. Although fucose occurs in many different types of structures, some specific examples are shown, including (from left to right): mucin-type O-glycans, N-glycans (both core and terminal fucosylation), O-fucose on TSRs, and O-fucose on EGF repeats. Note that Lewis type structures can occur on both N-glycan or mucin-type O-glycan cores. Known functions of fucosylated glycans are shown above each structure, including selectin recognition, pathogen binding, and a variety of signaling events (Notch, TGF-β1, EGF, integrins). For a more extensive review of fucosylation, see Becker and Lowe. Adapted from Smith et al. with permission **note: permission pending**.
